CALHM1: pathway-derived functional interactions
Reactome functional interaction network. Organism: Homo sapiens.

- CALHM1 is functionally linked, without direction, to [same complex] CALHM3.